IFN signalling pathways induced by IFNA/B and IFNG (see text for details)
Viral Inhibition of the IFN-Induced JAK/STAT Signalling Pathway: Development of Live Attenuated Vaccines by Mutation of Viral-Encoded IFN-Antagonists. Stephen B. Fleming. Vaccines (Basel). 2016 Sep;4(3):23. PMC5041017, Figure 1

Schematic diagram of the IFN signalling pathways induced by IFN-α/β and IFN-γ (see text for details). Adapted by the author from [].

Candidate Homo sapiens genes, from OCR of the figure and alias matching: IFNGR1, IFNGR2, IFNAR2, IFNAR1, TYK2, JAK1, JAK2, STAT2, STAT1
